Target: CCDC3
Organism: Homo sapiens
Identifier: Q9BQI4
Protein name: Coiled-coil domain-containing protein 3

Regulation collected from pathway and interaction resources:
- AR (Androgen receptor) regulates transcription of CCDC3 [HTRIdb; PMID 20610535]
- FOXP3 (Forkhead box protein P3) regulates transcription of CCDC3 [HTRIdb; PMID 20554955]

Intercellular roles and location: ecm, intracellular, secreted